Formation of intermediate mesoderm

Organism: Homo sapiens
Source: Reactome R-HSA-9761174; GO: intermediate mesoderm formation (GO:0048391)

Intermediate mesoderm gives rise to the urogenital system including the gonads and all components of the kidney, with the anterior intermediate mesoderm giving rise to the ureteric epithelium and the posterior intermediate epithelium giving rise to the metanephric mesenchyme. Intermediate mesoderm, is induced by a graded level of BMP signaling between the lateral plate mesoderm (high BMP activity) and the paraxial mesoderm (low BMP activity) (inferred from mouse embryos: James and Schultheiss 2005, reviewed by Davidson et al. 2019). Specification of the intermediate mesoderm in the anterior-posterior dimension is influenced by the caudal-rostral gradient Wnt and FGF signaling and rostral-caudal gradient retinoic acid signaling (inferred from mouse embryos: Cartry et al. 2006, reviewed by Davidson et al. 2019).
In mouse, the first observed markers of intermediate mesoderm are Osr1 and Lhx1, which are also expressed in the lateral plate mesoderm. Later, Pax2 and Pax8 are expressed specifically in the intermediate mesoderm. In mouse embryos, knockout experiments indicate that Osr1 activates Lhx1 and Pax2 (Wang et al. 2005), Lhx1 activates Pax2 (Tsang et al. 2000), and Pax2 activates Lhx1 and Osr1 (Boualia et al. 2013, Ranghini and Dressler 2015, reviewed in Marcotte et al. 2013). Foxc1 and Foxc2 produced in the paraxial mesoderm repress Lhx1 and Osr1 and thereby restrict the expansion of intermediate mesoderm (Wilm et al. 2004).
In vitro, human pluripotent stem cells can be induced to form intermediate mesoderm by treatment with a Wnt agonist (CHIR99021) followed by treatment with FGF2 and retinoic acid (Lam et al. 2014).
References, PMID: 16243309, 16223478, 16979153, 10864462, 23920117, 15196959, 24104595, 25617721, 24357672, 30172050

Parent pathway: Gastrulation

Steps, following the curated links (steps without a link are placed after those that make their inputs):

Step 1: Expression of OSR1 in intermediate mesoderm
Reaction: OSR1 gene -> OSR1
Takes place in: nucleoplasm
Activators (+): atRA [extracellular region] | PAX2
Inhibited by: FOXC2 | FOXC1
Odd-skipped related 1 (OSR1, also called ODD1) is expressed in the intermediate mesoderm at early neurulation (inferred from the mouse homolog). OSR1 is required for development of the intermediate mesoderm, metanephric kidney, and heart (inferred from mouse embryos). OSR1 positively regulates expression of PAX2, LHX1, and WT1 (inferred from mouse homologs) and is positively regulated by PAX2 (inferred from mouse homologs). Retinoic acid activates expression of OSR1 (inferred from mouse homologs). FOXC1 and FOXC2 in paraxial mesoderm repress expression of OSR1 and restrict expansion of the intermediate mesoderm (inferred from mouse homologs). In mice, cells expressing Osr1 in the intermediate mesoderm give rise to the majority of cell types in the metanephric kidney.
Where:
  atRA = all-trans-retinoic acid
Leads to: step 3, step 2

Step 2: Expression of LHX1 in intermediate mesoderm
Reaction: LHX1 gene -> LHX1
Takes place in: nucleoplasm
Activators (+): PAX2:LHX1 gene (active unit: PAX2) | OSR1 | atRA [extracellular region] | FGF2(143-288) [extracellular region]
Inhibited by: FOXC2 | FOXC1
LIM homeobox 1 (LHX1, also called LIM1) is expressed in developing lateral plate mesoderm and intermediate mesoderm of the late-streak stage embryo at gastrulation (inferred from the mouse homolog in mouse embryos). Later, by the 6-somite stage, expression of LHX1 becomes restricted to the intermediate mesoderm (inferred from the mouse homolog). LHX1 is required for formation of nephric ducts, kidneys, and gonads (inferred from mouse embryos). OSR1 activates LHX1 expression (inferred from mouse homologs). Subsequent expression of LHX1 in the developing kidney requires PAX2 and PAX8 (inferred from mouse homologs). FOXC1 and FOXC2 in paraxial mesoderm repress expression of LHX1 and restrict expansion of the intermediate mesoderm (inferred from mouse homologs).
In vitro, human induced pluripotent stem cells can be differentiated by retinoic acid and FGF2 into intermediate mesoderm that expresses LHX1 (Lam et al. 2014).
Where:
  PAX2:LHX1 gene = complex of PAX2, LHX1 gene
References, PMID: 24357672
Leads to: step 3

Step 3: Expression of PAX2 in intermediate mesoderm
Reaction: PAX2 gene -> PAX2
Takes place in: nucleoplasm
Activators (+): BMP4 dimer [extracellular region] | OSR1 | LHX1 | atRA [extracellular region] | FGF2(143-288) [extracellular region]
Expression of PAX2 marks the intermediate mesoderm soon after gastrulation (inferred from mouse homologs). PAX2 is required for differentiation of intermediate mesoderm and mice lacking Pax2 fail to develop kidneys, ureters, and genital tracts (Torres et al. 1995). In intermediate mesoderm, PAX2 expression is activated by OSR1, LHX1, BMP4, and retinoic acid (inferred from mouse homologs). LHX1 does not affect expression of PAX2 at late development of the kidney (inferred from mouse homologs).
In induced human pluripotent stem cells in vitro, PAX2 expression is activated by FGF2 and retinoic acid (Lam et al. 2014).
Where:
  BMP4 dimer = complex of 2 BMP4
References, PMID: 24357672, 8575306
Leads to: step 4

Step 4: PAX2 binds the LHX1 gene
Reaction: PAX2 + LHX1 gene -> PAX2:LHX1 gene
Takes place in: nucleoplasm
PAX2, which is expressed after LHX1 expression is initiated (inferred from mouse homologs), binds the regulatory elements of the LHX1 (LIM1) gene (inferred from mouse homologs) to maintain LHX1 expression.

Step 5: Expression of PAX8 in intermediate mesoderm
Reaction: PAX8 gene -> PAX8
Takes place in: nucleoplasm
Activators (+): atRA [extracellular region]
PAX8 is expressed first in the intermediate mesoderm and continuously in the developing excretory system (inferred from the mouse homolog). Retinoic acid activates expression of Pax8 in the mouse embryo (Cartry et al. 2006). While Pax8 mutant mice show no urogenital abnormalities, Pax8 Pax2 double mutants fail to form the metanephros, ureter, and genital tracts (Bouchard et al. 2002).
References, PMID: 16979153, 12435636

Members (8): BMP4, FGF2, FOXC1, FOXC2, LHX1, OSR1, PAX2, PAX8